Possible Homo sapiens genes, matched automatically to the figure's text: CASP1, CASP4, CASP2, CASP8, CASP14, CASP12, CASP6, TNFSF10, CASP9, CASP5, CASP3, CASP7, CASP10

Caption: Predicted mechanism of sialic acid-binding lectin (SBL)-induced apoptosis and proposed factors that influence the effects of SBL. SBL binds to the cancer cell surface and then internalizes into cell. It subsequently degrades RNA in the cytosol leading to the induction of an apoptotic signal. The existence of a SBL receptor, a sialylated glycoconjugate, has been speculated. SBL induces apoptosis in a caspase activation-dependent manner. SBL causes mitochondria perturbations and also endoplasmic reticulum stress independently. The mitochondrial pathway is intensely involved in apoptosis induced by SBL. The proposed factors that influence the effects of SBL are indicated on the right and their sites of action are shown. The extent of differentiation and expression of ER are also factors, but their sites of action remain to be elucidated.
Paper: Cancer-Selective Induction of Apoptosis by Leczyme. Takeo Tatsuta, et al. Front Oncol. 2014;4:139. PMC4044787, F1
Pathway figure: Predicted mechanism of sialic acid-binding lectin (SBL)-induced apoptosis and proposed factors that influence the effects of SBL
